TBPL1
Type: protein
Organism: Homo sapiens
Identifier: P62380
Protein name: TATA box-binding protein-like 1

Curated causal relations that act on it:
- CHEK2 (Serine/threonine-protein kinase Chk2) down-regulates the activity of TBPL1 by phosphorylation.
  Evidence (PMID 19375317; Homo sapiens): In vitro, TRF2 was phosphorylated by recombinant Chk2 ( Figure 4 C) on residues located in the first 350 aa ( Figure S11 ). To evaluate whether Chk2 activity affected the binding of TRF2 for telomeric TTAGGG repeats in duplex DNA, electrophoretic mobility shift assays (EMSA) were performed in the presence of ATP to allow phosphorylation and found that in contrast to Chk2 KD, Chk2 WT decreased the binding of TRF2 to DNA.